Organism: Homo sapiens
Category: Metabolite Pathway / Metabolic

Description:
Phosphatidylcholines (PC) are a class of phospholipids that incorporate a phosphocholine headgroup into a diacylglycerol backbone. They are the most abundant phospholipid in eukaryotic cell membranes and has both structural and signalling roles. In eukaryotes, there exist two phosphatidylcholine biosynthesis pathways: the Kennedy pathway and the methylation pathway. The Kennedy pathway begins with the direct phosphorylation of free choline into phosphocholine followed by conversion into CDP-choline and subsequently phosphatidylcholine. It is the major synthesis route in animals. The methylation pathway involves the 3 successive methylations of phosphatidylethanolamine to form phosphatidylcholine. The first reaction of the Kennedy pathway involves the cytosol-localized enzyme choline/ethanolamine kinase catalyzing the conversion of choline into phosphocholine. Second, choline-phosphate cytidylyltransferase, localized to the endoplasmic reticulum membrane, catalyzes the conversion of phosphocholine to CDP-choline. Last, choline/ethanolaminephosphotransferase catalyzes phosphatidylcholine biosynthesis from CDP-choline. It requires either magnesium or manganese ions as cofactors. A parallel Kennedy pathway forms phosphatidylethanolamine from ethanolamine - the only difference being a different enzyme, ethanolamine-phosphate cytidylyltransferase, catalyzing the second step. Phosphatidylethanolamine is also synthesized from phosphatidylserine in the mitochondrial membrane by phosphatidylserine decarboxylase. Phosphatidylethanolamine funnels into the methylation pathway in which phosphatidylethanolamine N-methyltransferase (PEMT) then catalyzes three sequential N-methylation steps to convert phosphatidylethanolamine to phosphatidylcholine. PEMT uses S-adenosyl-L-methionine as a methyl donor.

Proteins:
Phosphatidylethanolamine N-methyltransferase (PEMT, Q9UBM1); Phosphatidylserine decarboxylase proenzyme (PISD, Q9UG56); Ethanolamine-phosphate cytidylyltransferase (PCYT2, Q99447); Choline/ethanolaminephosphotransferase 1 (CEPT1, Q9Y6K0); Choline kinase alpha (CHKA, P35790); Choline-phosphate cytidylyltransferase A (PCYT1A, P49585)

Metabolites:
Adenosine diphosphate; Adenosine triphosphate; CDP-Choline; CDP-Ethanolamine; Carbon dioxide; Choline; Cytidine monophosphate; Cytidine triphosphate; DG(11D5/11D3/0:0); Ethanolamine; Hydrogen Ion; O-Phosphoethanolamine; PC(11D5/11D3); PE(11D5/11D3); PE-NMe(11D5/11D3); PE-NMe2(11D5/11D3); PS(11D5/11D3); Phosphorylcholine; Pyrophosphate; S-Adenosylhomocysteine; S-Adenosylmethionine

Reactions and transport:
1. PS(11D5/11D3) => Carbon dioxide + PE(11D5/11D3); catalyst: Phosphatidylserine decarboxylase proenzyme (PISD)
2. PE(11D5/11D3) + S-Adenosylmethionine => S-Adenosylhomocysteine + PE-NMe(11D5/11D3); catalyst: Phosphatidylethanolamine N-methyltransferase (PEMT)
3. PE-NMe(11D5/11D3) + S-Adenosylmethionine => S-Adenosylhomocysteine + PE-NMe2(11D5/11D3); catalyst: Phosphatidylethanolamine N-methyltransferase (PEMT); EC 2.1.1.71
4. PE-NMe2(11D5/11D3) + S-Adenosylmethionine => S-Adenosylhomocysteine + PC(11D5/11D3); catalyst: Phosphatidylethanolamine N-methyltransferase (PEMT); EC 2.1.1.71
5. Ethanolamine + Adenosine triphosphate => Adenosine diphosphate + Hydrogen Ion + O-Phosphoethanolamine; catalyst: Choline kinase alpha (CHKA); EC 2.7.1.82
6. Cytidine triphosphate + O-Phosphoethanolamine => CDP-Ethanolamine + Pyrophosphate; catalyst: Ethanolamine-phosphate cytidylyltransferase (PCYT2); EC 2.7.7.14
7. CDP-Ethanolamine + DG(11D5/11D3/0:0) => Cytidine monophosphate + PE(11D5/11D3); catalyst: Choline/ethanolaminephosphotransferase 1 (CEPT1)
8. Choline + Adenosine triphosphate => Adenosine diphosphate + Phosphorylcholine; catalyst: Choline kinase alpha (CHKA)
9. Cytidine triphosphate + Phosphorylcholine => CDP-Choline + Pyrophosphate; catalyst: Choline-phosphate cytidylyltransferase A (PCYT1A); EC 2.7.7.15
10. CDP-Choline + DG(11D5/11D3/0:0) => Cytidine monophosphate + Hydrogen Ion + PC(11D5/11D3); catalyst: Choline/ethanolaminephosphotransferase 1 (CEPT1)

References:
PMID 19915674, PMID 22791820, PMID 10893425, PMID 24387990, PMID 24387991, PMID 7918629, PMID 9083101, PMID 14702039

Pathway: Phosphatidylcholine Biosynthesis PC(11D5/11D3) (SMP0030250, PW031132)